Reactions and enzymes of one metabolic pathway
1. UDP-N-acetyl-alpha-D-glucosamine = UDP-N-acetyl-alpha-D-mannosamine
   enzyme: UDP-N-acetylglucosamine 2-epimerase (non-hydrolysing) (EC 5.1.3.14) [Escherichia coli K-12 wecB; Bacillus subtilis subsp. subtilis str. 168 mnaA]
   note: possibly intermediate (2-acetamido-D-glucal); natural substrates
   ids: KEGG R00420; MetaCyc UDPGLCNACEPIM-RXN; SABIO-RK 875; BRENDA BR189
2. UDP-N-acetyl-alpha-D-glucosamine + ditrans,octacis-undecaprenyl phosphate = UMP + N-acetyl-alpha-D-glucosaminyl-diphospho-ditrans,octacis-undecaprenol
   enzyme: UDP-N-acetylglucosamine-undecaprenyl-phosphate N-acetylglucosaminephosphotransferase (EC 2.7.8.33) [Escherichia coli K-12 wecA; Bacillus subtilis subsp. subtilis str. 168 tagO]
   note: natural substrates
   ids: KEGG R08856; MetaCyc GLCNACPTRANS-RXN; BRENDA BR49478
3. D-ribitol 5-phosphate + NADP+ = D-ribulose 5-phosphate + NADPH + H+
   enzyme: ribitol-5-phosphate 2-dehydrogenase (EC 1.1.1.137); ribitol-5-phosphate 2-dehydrogenase (NADP+) (EC 1.1.1.405)
   note: NAD+ (see R01524); natural substrates
   ids: KEGG R01525; MetaCyc RIBITOL-5-PHOSPHATE-2-DEHYDROGENASE-RXN,RXN-18411; SABIO-RK 1694; BRENDA BR29203
4. CTP + D-ribitol 5-phosphate = diphosphate + CDP-ribitol
   enzyme: D-ribitol-5-phosphate cytidylyltransferase (EC 2.7.7.40) [Homo sapiens CRPPA; Mus musculus Crppa]
   note: natural substrates
   ids: KEGG R02921; MetaCyc 2.7.7.40-RXN; SABIO-RK 2780; BRENDA BR48082
5. CTP + sn-glycerol 3-phosphate = diphosphate + CDP-glycerol
   enzyme: L-glutamine-phosphate cytidylyltransferase (EC 2.7.7.103); glycerol-3-phosphate cytidylyltransferase (EC 2.7.7.39) [Bacillus subtilis subsp. subtilis str. 168 tagD]
   note: natural substrates
   ids: KEGG R00856; MetaCyc 2.7.7.39-RXN; BRENDA BR48081,BS359875
6. ATP + D-alanine + holo-[D-alanyl-carrier protein] = AMP + diphosphate + D-alanyl-[D-alanyl-carrier protein]
   enzyme: D-alanine-[D-alanyl-carrier protein] ligase (EC 6.2.1.54) [Bacillus subtilis subsp. subtilis str. 168 dltA]
   note: natural substrates, protein
   ids: MetaCyc RXN-18014; BRENDA BR52380
7. D-alanyl-[D-alanyl carrier protein] + phosphatidylglycerol = 2-O-D-alanyl-1-O-phosphatidylglycerol + holo [D-alanyl carrier protein]
   enzyme:  (EC 2.3.2.M5)
   note: natural substrates, generic, protein
   ids: MetaCyc RXN-18013
8. UDP-alpha-D-glucose + (Rib-ol-P)n-Rib-ol-P-Gro-P-ManNAc-GlcNAc-PP-undecaprenol = (2-Glc-Rib-ol)n-Rib-ol-P-Gro-P-ManNAc-GlcNAc-PP-undecaprenol + UDP + H+
   enzyme: poly(ribitol-phosphate) beta-glucosyltransferase (EC 2.4.1.53)
   note: natural substrates, polymer
   ids: MetaCyc RXN-18017
9. polyisoprenyl-wall teichoate (B. subtilis W23) + Und-PP-[beta-D-GlcNAc-(1rarr4)]-MurNAc-L-Ala-gamma-D-Glu-meso-DAP-D-Ala-D-Ala + H2O = peptidoglycan-wall teichoate complex (B. subtilis W23) + di-trans,octa-cis-undecaprenyl phosphate + di-trans,octa-cis-undecaprenyl diphosphate + H+
   enzyme:  (EC 2.7.8.M1)
   note: natural substrates, generic, polymer
   ids: MetaCyc RXN-18030
10. beta-D-ManNAc-(1rarr4)-alpha-D-GlcNAc-PP-Und + CDP-glycerol = H+ + Gro-P-beta-D-ManNAc-(1rarr4)-alpha-D-GlcNAc-PP-Und + CMP
   enzyme: teichoic acid glycerol-phosphate primase (EC 2.7.8.44) [Bacillus subtilis subsp. subtilis str. 168 tagB]
   note: natural substrates
   ids: MetaCyc TEICHOICSYN3-RXN
11. UDP-N-acetyl-alpha-D-mannosamine + N-acetyl-alpha-D-glucosaminyl-diphospho-ditrans,octacis-undecaprenol = UDP + N-acetyl-beta-D-mannosaminyl-(1->4)-N-acetyl-alpha-D-glucosaminyl-diphospho-ditrans,octacis-undecaprenol
   enzyme: N-acetylglucosaminyldiphosphoundecaprenol N-acetyl-beta-D-mannosaminyltransferase (EC 2.4.1.187) [Bacillus subtilis subsp. subtilis str. 168 tagA]
   note: natural substrates
   ids: KEGG R05566,R06129; MetaCyc TEICHOICSYN2-RXN; BRENDA BR44182
12. CDP-ribitol + Gro-P-beta-D-ManNAc-(1rarr4)-alpha-D-GlcNAc-PP-Und = CMP + Rib-ol-P-Gro-P-ManNAc-GlcNAc-PP-undecaprenol + H+
   enzyme: teichoic acid ribitol-phosphate primase (EC 2.7.8.46)
   note: natural substrates
   ids: MetaCyc RXN-18015
13. CDP-ribitol + Rib-ol-P-Gro-P-ManNAc-GlcNAc-PP-undecaprenol = CMP + (Rib-ol-P)n-Rib-ol-P-Gro-P-ManNAc-GlcNAc-PP-undecaprenol + H+
   enzyme: teichoic acid ribitol-phosphate polymerase (EC 2.7.8.47)
   note: natural substrates, polymer
   ids: MetaCyc RXN-18016
14. 2-O-D-alanyl-1-O-phosphatidylglycerol + (2-Glc-Rib-ol)n-Rib-ol-P-Gro-P-ManNAc-GlcNAc-PP-undecaprenol = phosphatidylglycerol + polyisoprenyl-wall teichoate (B. subtilis W23)
   enzyme:  (EC 2.3.1.M32)
   note: natural substrates, generic, polymer
   ids: MetaCyc RXN-18018
15. (2-Glc-Rib-ol)n-Rib-ol-P-Gro-P-ManNAc-GlcNAc-PP-undecaprenol + ATP + H2O = (2-Glc-Rib-ol)n-Rib-ol-P-Gro-P-ManNAc-GlcNAc-PP-undecaprenol + ADP + phosphate + H+
   enzyme: ABC-type teichoic-acid transporter (EC 7.5.2.4) [Bacillus subtilis subsp. subtilis str. 168 tagH]
   note: natural substrates, polymer
   ids: MetaCyc RXN-18029
Gene names in square brackets are Swiss-Prot proteins with that EC number.

Pathway: poly(ribitol phosphate) wall teichoic acid biosynthesis I (B. subtilis) (MetaCyc pathway; reactions matched in BKMS-react)